peptidylamidoglycolate lyase
KEGG ortholog K18200
Symbol: PAL
EC: 4.3.2.5

## Reactions catalysed
[Peptide]-(2S)-2-hydroxyglycine <=> [Peptide]-amide + Glyoxylate (R03874)

## Functional classification
KEGG Orthology (KO) > Not Included in Pathway or Brite > Unclassified: metabolism > Enzymes with EC numbers
Enzymes > 4. Lyases > 4.3  Carbon-nitrogen lyases > 4.3.2  Amidine-lyases > 4.3.2.5  peptidylamidoglycolate lyase

## Genes in model organisms
Drosophila melanogaster (fruit fly): Pal1, Pal2
Caenorhabditis elegans (nematode): pgal-1

## Cross-references
GO: 0004598

## References
Han M et al. Drosophila uses two distinct neuropeptide amidating enzymes, dPAL1 and dPAL2. J Neurochem 90:129-41 (2004) doi:10.1111/j.1471-4159.2004.02464.x
